Reaction class: S0-S1a:*-S4a:*-*
KEGG reaction class RC02823 (atom-type changes at the reaction centre, the different atoms and the matched atoms)

Substrate-product pairs:
- Sulfur / Thiosulfate
- Hydrogen sulfide / Thiosulfate

Reactions:
- Sulfite + Sulfur <=> Thiosulfate (R00864)
- Thiosulfate + Dithioerythritol + H+ <=> Sulfite + Hydrogen sulfide + 4,5-cis-Dihydroxy-1,2-dithiacyclohexane (R05072)
- Thiosulfate + Menaquinol <=> Sulfite + Hydrogen sulfide + Menaquinone (R10149)

Pathways:
- Sulfur metabolism (rn00920)
- Metabolic pathways (rn01100)
- Microbial metabolism in diverse environments (rn01120)

Orthologs:
- thiosulfate reductase / polysulfide reductase chain A [EC:1.8.5.5] (K08352)
- thiosulfate reductase electron transport protein (K08353)
- thiosulfate reductase cytochrome b subunit (K08354)
